Pathway figure: Molecular pathways in Hep3B cell line
Paper: Normalization of the ATP1A1 Signalosome Rescinds Epigenetic Modifications and Induces Cell Autophagy in Hepatocellular Carcinoma †. Pradeep Kumar Rajan, et al. Cells. 2023 Oct;12(19):2367. PMC10572209, F7
Possible Homo sapiens genes, matched automatically to the figure's text: NDUFA13, PTEN, BAD, CDK4, GRP, MAFK, INS

Caption: Molecular pathways in Hep3B cell line. KEGG pathway diagrams show the enrichment of metabolic and signaling pathways in treated vs. untreated HCC cancer cell line (Hep3B). Relative gene expressions derived from RNAseq analyses are depicted in pathways with red indicating up- and green indicating downregulation, respectively. (i) KEGG pathway for hepatocellular carcinoma. (ii) KEGG pathway for autophagy. (iii) KEGG pathway for pathways in cancer. (iv) KEGG pathway for mitophagy. (v) KEGG pathway for oxidative phosphorylation. (vi) KEGG pathway for TNF signaling pathway. (vii) KEGG pathway for NF-Kappa B signaling pathway. (viii) KEGG pathway for glutathione metabolism.
